MNXR160911: Phospholipase A2 (18:1(9Z)/20:5(5Z,8Z,11Z,14Z,17Z)) (phosphatidylcholine)

Reaction: 1-18:1(9Z)-2-lysophosphatidylcholine (MNXM1091652) + (5Z,8Z,11Z,14Z,17Z)-eicosapentaenoate (MNXM727959) = Phosphatidylcholine(18:1(9Z)/20:5(5Z,8Z,11Z,14Z,17Z)) (MNXM1093773) + H2O (WATER)
Not balanced or not checked.
Compounds:
- 1-18:1(9Z)-2-lysophosphatidylcholine (MNXM1091652; biggM:1agpc181)
- (5Z,8Z,11Z,14Z,17Z)-eicosapentaenoate (MNXM727959; chebi:58562), C20H29O2, charge -1, SMILES CC/C=C\C/C=C\C/C=C\C/C=C\C/C=C\CCCC(=O)[O-]
- Phosphatidylcholine(18:1(9Z)/20:5(5Z,8Z,11Z,14Z,17Z)) (MNXM1093773; biggM:pc1819Z205n3)
- H2O (WATER; mnx:WATER), H2O, charge 0, SMILES [H]O[H]

The same reaction in each source database:
- BiGG PLA2PC_OLE_EPA_c (Phospholipase A2 (18:1(9Z)/20:5(5Z,8Z,11Z,14Z,17Z)) (phosphatidylcholine)): H+ + Timnodonic acid C20:5, n-3 + 1-18:1(9Z)-2-lysophosphatidylcholine = H2O H2O + Phosphatidylcholine(18:1(9Z)/20:5(5Z,8Z,11Z,14Z,17Z))
